# FOXN3 (forkhead box N3)

Organism: Homo sapiens
Source: PhosphoSitePlus regulatory sites

Modified sites with a known effect (2):
- S83 phosphorylation: FGESVLRsVSPVQDL | function: activity, induced; protein degradation; molecular association, regulation; ubiquitination | process: signaling pathway regulation | protein binding: hnRNP U (disrupted) | note: induces NFKB activity and signaling | PMID 36794705
- S85 phosphorylation: ESVLRSVsPVQDLDD | function: activity, induced; protein degradation; molecular association, regulation; ubiquitination | process: signaling pathway regulation | protein binding: hnRNP U (disrupted) | note: induces NFKB activity and signaling | PMID 36794705

Protein type: DNA-binding; Transcription factor
UniProt: O00409
